One subsystem of rhto, a genome-scale metabolic model of Rhodotorula toruloides: 279 reactions and 30 genes (part 2 of 3).

89. PC (1-16:1, 2-16:1) diacylglycerol (1-16:0, 2-18:1) acyltransferase, ER membrane, EC 2.3.1.158
   diglyceride (1-16:0, 2-18:1) + phosphatidylcholine (1-16:1, 2-16:1) <-> triglyceride (1-16:0, 2-18:1, 3-16:1) + 1-acylglycerophosphocholine (16:1)  (endoplasmic reticulum membrane)
   Genes: RHTO_01945
   Note: Included by getModelFromHomology

90. PC (1-18:1, 2-16:1) diacylglycerol (1-16:0, 2-18:1) acyltransferase, ER membrane, EC 2.3.1.158
   diglyceride (1-16:0, 2-18:1) + phosphatidylcholine (1-18:1, 2-16:1) <-> triglyceride (1-16:0, 2-18:1, 3-16:1) + 1-acylglycerophosphocholine (18:1)  (endoplasmic reticulum membrane)
   Genes: RHTO_01945
   Note: Included by getModelFromHomology

91. PC (1-18:1, 2-18:1) diacylglycerol (1-16:0, 2-18:1) acyltransferase, ER membrane, EC 2.3.1.158
   diglyceride (1-16:0, 2-18:1) + phosphatidylcholine (1-18:1, 2-18:1) <-> triglyceride (1-16:0, 2-18:1, 3-18:1) + 1-acylglycerophosphocholine (18:1)  (endoplasmic reticulum membrane)
   Genes: RHTO_01945
   Note: Included by getModelFromHomology

92. PE (1-16:0, 2-18:1) diacylglycerol (1-16:0, 2-18:1) acyltransferase, ER membrane, EC 2.3.1.158
   diglyceride (1-16:0, 2-18:1) + phosphatidylethanolamine (1-16:0, 2-18:1) <-> triglyceride (1-16:0, 2-18:1, 3-18:1) + 1-acylglycerophosphoethanolamine (16:0)  (endoplasmic reticulum membrane)
   Genes: RHTO_01945
   Note: Included by getModelFromHomology

93. PE (1-16:1, 2-18:1) diacylglycerol (1-16:0, 2-18:1) acyltransferase, ER membrane, EC 2.3.1.158
   diglyceride (1-16:0, 2-18:1) + phosphatidylethanolamine (1-16:1, 2-18:1) <-> triglyceride (1-16:0, 2-18:1, 3-18:1) + 1-acylglycerophosphoethanolamine (16:1)  (endoplasmic reticulum membrane)
   Genes: RHTO_01945
   Note: Included by getModelFromHomology

94. PE (1-18:0, 2-18:1) diacylglycerol (1-16:0, 2-18:1) acyltransferase, ER membrane, EC 2.3.1.158
   diglyceride (1-16:0, 2-18:1) + phosphatidylethanolamine (1-18:0, 2-18:1) <-> triglyceride (1-16:0, 2-18:1, 3-18:1) + 1-acylglycerophosphoethanolamine (18:0)  (endoplasmic reticulum membrane)
   Genes: RHTO_01945
   Note: Included by getModelFromHomology

95. PE (1-18:1, 2-18:1) diacylglycerol (1-16:0, 2-18:1) acyltransferase, ER membrane, EC 2.3.1.158
   diglyceride (1-16:0, 2-18:1) + phosphatidylethanolamine (1-18:1, 2-18:1) <-> triglyceride (1-16:0, 2-18:1, 3-18:1) + 1-acylglycerophosphoethanolamine (18:1)  (endoplasmic reticulum membrane)
   Genes: RHTO_01945
   Note: Included by getModelFromHomology

96. PC (1-16:0, 2-18:1) diacylglycerol (1-16:0, 2-18:1) acyltransferase, ER membrane, EC 2.3.1.158
   diglyceride (1-16:0, 2-18:1) + phosphatidylcholine (1-16:0, 2-18:1) <-> triglyceride (1-16:0, 2-18:1, 3-18:1) + 1-acylglycerophosphocholine (16:0)  (endoplasmic reticulum membrane)
   Genes: RHTO_01945
   Note: Included by getModelFromHomology

97. PC (1-16:1, 2-18:1) diacylglycerol (1-16:0, 2-18:1) acyltransferase, ER membrane, EC 2.3.1.158
   diglyceride (1-16:0, 2-18:1) + phosphatidylcholine (1-16:1, 2-18:1) <-> triglyceride (1-16:0, 2-18:1, 3-18:1) + 1-acylglycerophosphocholine (16:1)  (endoplasmic reticulum membrane)
   Genes: RHTO_01945
   Note: Included by getModelFromHomology

98. PC (1-18:0, 2-18:1) diacylglycerol (1-16:0, 2-18:1) acyltransferase, ER membrane, EC 2.3.1.158
   diglyceride (1-16:0, 2-18:1) + phosphatidylcholine (1-18:0, 2-18:1) <-> triglyceride (1-16:0, 2-18:1, 3-18:1) + 1-acylglycerophosphocholine (18:0)  (endoplasmic reticulum membrane)
   Genes: RHTO_01945
   Note: Included by getModelFromHomology

99. PC (1-18:0, 2-16:1) diacylglycerol (1-16:1, 2-18:1) acyltransferase, ER membrane, EC 2.3.1.158
   diglyceride (1-16:1, 2-18:1) + phosphatidylcholine (1-18:0, 2-16:1) <-> triglyceride (1-16:1, 2-18:1, 3-16:1) + 1-acylglycerophosphocholine (18:0)  (endoplasmic reticulum membrane)
   Genes: RHTO_01945
   Note: Included by getModelFromHomology

100. PE (1-16:0, 2-16:1) diacylglycerol (1-16:1, 2-18:1) acyltransferase, ER membrane, EC 2.3.1.158
   diglyceride (1-16:1, 2-18:1) + phosphatidylethanolamine (1-16:0, 2-16:1) <-> triglyceride (1-16:1, 2-18:1, 3-16:1) + 1-acylglycerophosphoethanolamine (16:0)  (endoplasmic reticulum membrane)
   Genes: RHTO_01945
   Note: Included by getModelFromHomology

101. PE (1-16:1, 2-16:1) diacylglycerol (1-16:1, 2-18:1) acyltransferase, ER membrane, EC 2.3.1.158
   diglyceride (1-16:1, 2-18:1) + phosphatidylethanolamine (1-16:1, 2-16:1) <-> triglyceride (1-16:1, 2-18:1, 3-16:1) + 1-acylglycerophosphoethanolamine (16:1)  (endoplasmic reticulum membrane)
   Genes: RHTO_01945
   Note: Included by getModelFromHomology

102. PE (1-18:0, 2-16:1) diacylglycerol (1-16:1, 2-18:1) acyltransferase, ER membrane, EC 2.3.1.158
   diglyceride (1-16:1, 2-18:1) + phosphatidylethanolamine (1-18:0, 2-16:1) <-> triglyceride (1-16:1, 2-18:1, 3-16:1) + 1-acylglycerophosphoethanolamine (18:0)  (endoplasmic reticulum membrane)
   Genes: RHTO_01945
   Note: Included by getModelFromHomology

103. PE (1-18:1, 2-16:1) diacylglycerol (1-16:1, 2-18:1) acyltransferase, ER membrane, EC 2.3.1.158
   diglyceride (1-16:1, 2-18:1) + phosphatidylethanolamine (1-18:1, 2-16:1) <-> triglyceride (1-16:1, 2-18:1, 3-16:1) + 1-acylglycerophosphoethanolamine (18:1)  (endoplasmic reticulum membrane)
   Genes: RHTO_01945
   Note: Included by getModelFromHomology

104. PC (1-16:0, 2-16:1) diacylglycerol (1-16:1, 2-18:1) acyltransferase, ER membrane, EC 2.3.1.158
   diglyceride (1-16:1, 2-18:1) + phosphatidylcholine (1-16:0, 2-16:1) <-> triglyceride (1-16:1, 2-18:1, 3-16:1) + 1-acylglycerophosphocholine (16:0)  (endoplasmic reticulum membrane)
   Genes: RHTO_01945
   Note: Included by getModelFromHomology

105. PC (1-16:1, 2-16:1) diacylglycerol (1-16:1, 2-18:1) acyltransferase, ER membrane, EC 2.3.1.158
   diglyceride (1-16:1, 2-18:1) + phosphatidylcholine (1-16:1, 2-16:1) <-> triglyceride (1-16:1, 2-18:1, 3-16:1) + 1-acylglycerophosphocholine (16:1)  (endoplasmic reticulum membrane)
   Genes: RHTO_01945
   Note: Included by getModelFromHomology

106. PC (1-18:1, 2-16:1) diacylglycerol (1-16:1, 2-18:1) acyltransferase, ER membrane, EC 2.3.1.158
   diglyceride (1-16:1, 2-18:1) + phosphatidylcholine (1-18:1, 2-16:1) <-> triglyceride (1-16:1, 2-18:1, 3-16:1) + 1-acylglycerophosphocholine (18:1)  (endoplasmic reticulum membrane)
   Genes: RHTO_01945
   Note: Included by getModelFromHomology

107. PC (1-18:1, 2-18:1) diacylglycerol (1-16:1, 2-18:1) acyltransferase, ER membrane, EC 2.3.1.158
   diglyceride (1-16:1, 2-18:1) + phosphatidylcholine (1-18:1, 2-18:1) <-> triglyceride (1-16:1, 2-18:1, 3-18:1) + 1-acylglycerophosphocholine (18:1)  (endoplasmic reticulum membrane)
   Genes: RHTO_01945
   Note: Included by getModelFromHomology

108. PE (1-16:0, 2-18:1) diacylglycerol (1-16:1, 2-18:1) acyltransferase, ER membrane, EC 2.3.1.158
   diglyceride (1-16:1, 2-18:1) + phosphatidylethanolamine (1-16:0, 2-18:1) <-> triglyceride (1-16:1, 2-18:1, 3-18:1) + 1-acylglycerophosphoethanolamine (16:0)  (endoplasmic reticulum membrane)
   Genes: RHTO_01945
   Note: Included by getModelFromHomology

109. PE (1-16:1, 2-18:1) diacylglycerol (1-16:1, 2-18:1) acyltransferase, ER membrane, EC 2.3.1.158
   diglyceride (1-16:1, 2-18:1) + phosphatidylethanolamine (1-16:1, 2-18:1) <-> triglyceride (1-16:1, 2-18:1, 3-18:1) + 1-acylglycerophosphoethanolamine (16:1)  (endoplasmic reticulum membrane)
   Genes: RHTO_01945
   Note: Included by getModelFromHomology

110. PE (1-18:0, 2-18:1) diacylglycerol (1-16:1, 2-18:1) acyltransferase, ER membrane, EC 2.3.1.158
   diglyceride (1-16:1, 2-18:1) + phosphatidylethanolamine (1-18:0, 2-18:1) <-> triglyceride (1-16:1, 2-18:1, 3-18:1) + 1-acylglycerophosphoethanolamine (18:0)  (endoplasmic reticulum membrane)
   Genes: RHTO_01945
   Note: Included by getModelFromHomology

111. PE (1-18:1, 2-18:1) diacylglycerol (1-16:1, 2-18:1) acyltransferase, ER membrane, EC 2.3.1.158
   diglyceride (1-16:1, 2-18:1) + phosphatidylethanolamine (1-18:1, 2-18:1) <-> triglyceride (1-16:1, 2-18:1, 3-18:1) + 1-acylglycerophosphoethanolamine (18:1)  (endoplasmic reticulum membrane)
   Genes: RHTO_01945
   Note: Included by getModelFromHomology

112. PC (1-16:0, 2-18:1) diacylglycerol (1-16:1, 2-18:1) acyltransferase, ER membrane, EC 2.3.1.158
   diglyceride (1-16:1, 2-18:1) + phosphatidylcholine (1-16:0, 2-18:1) <-> triglyceride (1-16:1, 2-18:1, 3-18:1) + 1-acylglycerophosphocholine (16:0)  (endoplasmic reticulum membrane)
   Genes: RHTO_01945
   Note: Included by getModelFromHomology

113. PC (1-16:1, 2-18:1) diacylglycerol (1-16:1, 2-18:1) acyltransferase, ER membrane, EC 2.3.1.158
   diglyceride (1-16:1, 2-18:1) + phosphatidylcholine (1-16:1, 2-18:1) <-> triglyceride (1-16:1, 2-18:1, 3-18:1) + 1-acylglycerophosphocholine (16:1)  (endoplasmic reticulum membrane)
   Genes: RHTO_01945
   Note: Included by getModelFromHomology

114. PC (1-18:0, 2-18:1) diacylglycerol (1-16:1, 2-18:1) acyltransferase, ER membrane, EC 2.3.1.158
   diglyceride (1-16:1, 2-18:1) + phosphatidylcholine (1-18:0, 2-18:1) <-> triglyceride (1-16:1, 2-18:1, 3-18:1) + 1-acylglycerophosphocholine (18:0)  (endoplasmic reticulum membrane)
   Genes: RHTO_01945
   Note: Included by getModelFromHomology

115. PC (1-18:0, 2-16:1) diacylglycerol (1-18:0, 2-18:1) acyltransferase, ER membrane, EC 2.3.1.158
   diglyceride (1-18:0, 2-18:1) + phosphatidylcholine (1-18:0, 2-16:1) <-> triglyceride (1-18:0, 2-18:1, 3-16:1) + 1-acylglycerophosphocholine (18:0)  (endoplasmic reticulum membrane)
   Genes: RHTO_01945
   Note: Included by getModelFromHomology

116. PE (1-16:0, 2-16:1) diacylglycerol (1-18:0, 2-18:1) acyltransferase, ER membrane, EC 2.3.1.158
   diglyceride (1-18:0, 2-18:1) + phosphatidylethanolamine (1-16:0, 2-16:1) <-> triglyceride (1-18:0, 2-18:1, 3-16:1) + 1-acylglycerophosphoethanolamine (16:0)  (endoplasmic reticulum membrane)
   Genes: RHTO_01945
   Note: Included by getModelFromHomology

117. PE (1-16:1, 2-16:1) diacylglycerol (1-18:0, 2-18:1) acyltransferase, ER membrane, EC 2.3.1.158
   diglyceride (1-18:0, 2-18:1) + phosphatidylethanolamine (1-16:1, 2-16:1) <-> triglyceride (1-18:0, 2-18:1, 3-16:1) + 1-acylglycerophosphoethanolamine (16:1)  (endoplasmic reticulum membrane)
   Genes: RHTO_01945
   Note: Included by getModelFromHomology

118. PE (1-18:0, 2-16:1) diacylglycerol (1-18:0, 2-18:1) acyltransferase, ER membrane, EC 2.3.1.158
   diglyceride (1-18:0, 2-18:1) + phosphatidylethanolamine (1-18:0, 2-16:1) <-> triglyceride (1-18:0, 2-18:1, 3-16:1) + 1-acylglycerophosphoethanolamine (18:0)  (endoplasmic reticulum membrane)
   Genes: RHTO_01945
   Note: Included by getModelFromHomology

119. PE (1-18:1, 2-16:1) diacylglycerol (1-18:0, 2-18:1) acyltransferase, ER membrane, EC 2.3.1.158
   diglyceride (1-18:0, 2-18:1) + phosphatidylethanolamine (1-18:1, 2-16:1) <-> triglyceride (1-18:0, 2-18:1, 3-16:1) + 1-acylglycerophosphoethanolamine (18:1)  (endoplasmic reticulum membrane)
   Genes: RHTO_01945
   Note: Included by getModelFromHomology

120. PC (1-16:0, 2-16:1) diacylglycerol (1-18:0, 2-18:1) acyltransferase, ER membrane, EC 2.3.1.158
   diglyceride (1-18:0, 2-18:1) + phosphatidylcholine (1-16:0, 2-16:1) <-> triglyceride (1-18:0, 2-18:1, 3-16:1) + 1-acylglycerophosphocholine (16:0)  (endoplasmic reticulum membrane)
   Genes: RHTO_01945
   Note: Included by getModelFromHomology

121. PC (1-16:1, 2-16:1) diacylglycerol (1-18:0, 2-18:1) acyltransferase, ER membrane, EC 2.3.1.158
   diglyceride (1-18:0, 2-18:1) + phosphatidylcholine (1-16:1, 2-16:1) <-> triglyceride (1-18:0, 2-18:1, 3-16:1) + 1-acylglycerophosphocholine (16:1)  (endoplasmic reticulum membrane)
   Genes: RHTO_01945
   Note: Included by getModelFromHomology

122. PC (1-18:1, 2-16:1) diacylglycerol (1-18:0, 2-18:1) acyltransferase, ER membrane, EC 2.3.1.158
   diglyceride (1-18:0, 2-18:1) + phosphatidylcholine (1-18:1, 2-16:1) <-> triglyceride (1-18:0, 2-18:1, 3-16:1) + 1-acylglycerophosphocholine (18:1)  (endoplasmic reticulum membrane)
   Genes: RHTO_01945
   Note: Included by getModelFromHomology

123. PC (1-18:1, 2-18:1) diacylglycerol (1-18:0, 2-18:1) acyltransferase, ER membrane, EC 2.3.1.158
   diglyceride (1-18:0, 2-18:1) + phosphatidylcholine (1-18:1, 2-18:1) <-> triglyceride (1-18:0, 2-18:1, 3-18:1) + 1-acylglycerophosphocholine (18:1)  (endoplasmic reticulum membrane)
   Genes: RHTO_01945
   Note: Included by getModelFromHomology

124. PE (1-16:0, 2-18:1) diacylglycerol (1-18:0, 2-18:1) acyltransferase, ER membrane, EC 2.3.1.158
   diglyceride (1-18:0, 2-18:1) + phosphatidylethanolamine (1-16:0, 2-18:1) <-> triglyceride (1-18:0, 2-18:1, 3-18:1) + 1-acylglycerophosphoethanolamine (16:0)  (endoplasmic reticulum membrane)
   Genes: RHTO_01945
   Note: Included by getModelFromHomology

125. PE (1-16:1, 2-18:1) diacylglycerol (1-18:0, 2-18:1) acyltransferase, ER membrane, EC 2.3.1.158
   diglyceride (1-18:0, 2-18:1) + phosphatidylethanolamine (1-16:1, 2-18:1) <-> triglyceride (1-18:0, 2-18:1, 3-18:1) + 1-acylglycerophosphoethanolamine (16:1)  (endoplasmic reticulum membrane)
   Genes: RHTO_01945
   Note: Included by getModelFromHomology

126. PE (1-18:0, 2-18:1) diacylglycerol (1-18:0, 2-18:1) acyltransferase, ER membrane, EC 2.3.1.158
   diglyceride (1-18:0, 2-18:1) + phosphatidylethanolamine (1-18:0, 2-18:1) <-> triglyceride (1-18:0, 2-18:1, 3-18:1) + 1-acylglycerophosphoethanolamine (18:0)  (endoplasmic reticulum membrane)
   Genes: RHTO_01945
   Note: Included by getModelFromHomology

127. PE (1-18:1, 2-18:1) diacylglycerol (1-18:0, 2-18:1) acyltransferase, ER membrane, EC 2.3.1.158
   diglyceride (1-18:0, 2-18:1) + phosphatidylethanolamine (1-18:1, 2-18:1) <-> triglyceride (1-18:0, 2-18:1, 3-18:1) + 1-acylglycerophosphoethanolamine (18:1)  (endoplasmic reticulum membrane)
   Genes: RHTO_01945
   Note: Included by getModelFromHomology

128. PC (1-16:0, 2-18:1) diacylglycerol (1-18:0, 2-18:1) acyltransferase, ER membrane, EC 2.3.1.158
   diglyceride (1-18:0, 2-18:1) + phosphatidylcholine (1-16:0, 2-18:1) <-> triglyceride (1-18:0, 2-18:1, 3-18:1) + 1-acylglycerophosphocholine (16:0)  (endoplasmic reticulum membrane)
   Genes: RHTO_01945
   Note: Included by getModelFromHomology

129. PC (1-16:1, 2-18:1) diacylglycerol (1-18:0, 2-18:1) acyltransferase, ER membrane, EC 2.3.1.158
   diglyceride (1-18:0, 2-18:1) + phosphatidylcholine (1-16:1, 2-18:1) <-> triglyceride (1-18:0, 2-18:1, 3-18:1) + 1-acylglycerophosphocholine (16:1)  (endoplasmic reticulum membrane)
   Genes: RHTO_01945
   Note: Included by getModelFromHomology

130. PC (1-18:0, 2-18:1) diacylglycerol (1-18:0, 2-18:1) acyltransferase, ER membrane, EC 2.3.1.158
   diglyceride (1-18:0, 2-18:1) + phosphatidylcholine (1-18:0, 2-18:1) <-> triglyceride (1-18:0, 2-18:1, 3-18:1) + 1-acylglycerophosphocholine (18:0)  (endoplasmic reticulum membrane)
   Genes: RHTO_01945
   Note: Included by getModelFromHomology

131. PC (1-18:0, 2-16:1) diacylglycerol (1-18:1, 2-18:1) acyltransferase, ER membrane, EC 2.3.1.158
   diglyceride (1-18:1, 2-18:1) + phosphatidylcholine (1-18:0, 2-16:1) <-> triglyceride (1-18:1, 2-18:1, 3-16:1) + 1-acylglycerophosphocholine (18:0)  (endoplasmic reticulum membrane)
   Genes: RHTO_01945
   Note: Included by getModelFromHomology

132. PE (1-16:0, 2-16:1) diacylglycerol (1-18:1, 2-18:1) acyltransferase, ER membrane, EC 2.3.1.158
   diglyceride (1-18:1, 2-18:1) + phosphatidylethanolamine (1-16:0, 2-16:1) <-> triglyceride (1-18:1, 2-18:1, 3-16:1) + 1-acylglycerophosphoethanolamine (16:0)  (endoplasmic reticulum membrane)
   Genes: RHTO_01945
   Note: Included by getModelFromHomology

133. PE (1-16:1, 2-16:1) diacylglycerol (1-18:1, 2-18:1) acyltransferase, ER membrane, EC 2.3.1.158
   diglyceride (1-18:1, 2-18:1) + phosphatidylethanolamine (1-16:1, 2-16:1) <-> triglyceride (1-18:1, 2-18:1, 3-16:1) + 1-acylglycerophosphoethanolamine (16:1)  (endoplasmic reticulum membrane)
   Genes: RHTO_01945
   Note: Included by getModelFromHomology

134. PE (1-18:0, 2-16:1) diacylglycerol (1-18:1, 2-18:1) acyltransferase, ER membrane, EC 2.3.1.158
   diglyceride (1-18:1, 2-18:1) + phosphatidylethanolamine (1-18:0, 2-16:1) <-> triglyceride (1-18:1, 2-18:1, 3-16:1) + 1-acylglycerophosphoethanolamine (18:0)  (endoplasmic reticulum membrane)
   Genes: RHTO_01945
   Note: Included by getModelFromHomology

135. PE (1-18:1, 2-16:1) diacylglycerol (1-18:1, 2-18:1) acyltransferase, ER membrane, EC 2.3.1.158
   diglyceride (1-18:1, 2-18:1) + phosphatidylethanolamine (1-18:1, 2-16:1) <-> triglyceride (1-18:1, 2-18:1, 3-16:1) + 1-acylglycerophosphoethanolamine (18:1)  (endoplasmic reticulum membrane)
   Genes: RHTO_01945
   Note: Included by getModelFromHomology

136. PC (1-16:0, 2-16:1) diacylglycerol (1-18:1, 2-18:1) acyltransferase, ER membrane, EC 2.3.1.158
   diglyceride (1-18:1, 2-18:1) + phosphatidylcholine (1-16:0, 2-16:1) <-> triglyceride (1-18:1, 2-18:1, 3-16:1) + 1-acylglycerophosphocholine (16:0)  (endoplasmic reticulum membrane)
   Genes: RHTO_01945
   Note: Included by getModelFromHomology

137. PC (1-16:1, 2-16:1) diacylglycerol (1-18:1, 2-18:1) acyltransferase, ER membrane, EC 2.3.1.158
   diglyceride (1-18:1, 2-18:1) + phosphatidylcholine (1-16:1, 2-16:1) <-> triglyceride (1-18:1, 2-18:1, 3-16:1) + 1-acylglycerophosphocholine (16:1)  (endoplasmic reticulum membrane)
   Genes: RHTO_01945
   Note: Included by getModelFromHomology

138. PC (1-18:1, 2-16:1) diacylglycerol (1-18:1, 2-18:1) acyltransferase, ER membrane, EC 2.3.1.158
   diglyceride (1-18:1, 2-18:1) + phosphatidylcholine (1-18:1, 2-16:1) <-> triglyceride (1-18:1, 2-18:1, 3-16:1) + 1-acylglycerophosphocholine (18:1)  (endoplasmic reticulum membrane)
   Genes: RHTO_01945
   Note: Included by getModelFromHomology

139. PC (1-18:1, 2-18:1) diacylglycerol (1-18:1, 2-18:1) acyltransferase, ER membrane, EC 2.3.1.158
   diglyceride (1-18:1, 2-18:1) + phosphatidylcholine (1-18:1, 2-18:1) <-> triglyceride (1-18:1, 2-18:1, 3-18:1) + 1-acylglycerophosphocholine (18:1)  (endoplasmic reticulum membrane)
   Genes: RHTO_01945
   Note: Included by getModelFromHomology

140. PE (1-16:0, 2-18:1) diacylglycerol (1-18:1, 2-18:1) acyltransferase, ER membrane, EC 2.3.1.158
   diglyceride (1-18:1, 2-18:1) + phosphatidylethanolamine (1-16:0, 2-18:1) <-> triglyceride (1-18:1, 2-18:1, 3-18:1) + 1-acylglycerophosphoethanolamine (16:0)  (endoplasmic reticulum membrane)
   Genes: RHTO_01945
   Note: Included by getModelFromHomology

141. PE (1-16:1, 2-18:1) diacylglycerol (1-18:1, 2-18:1) acyltransferase, ER membrane, EC 2.3.1.158
   diglyceride (1-18:1, 2-18:1) + phosphatidylethanolamine (1-16:1, 2-18:1) <-> triglyceride (1-18:1, 2-18:1, 3-18:1) + 1-acylglycerophosphoethanolamine (16:1)  (endoplasmic reticulum membrane)
   Genes: RHTO_01945
   Note: Included by getModelFromHomology

142. PE (1-18:0, 2-18:1) diacylglycerol (1-18:1, 2-18:1) acyltransferase, ER membrane, EC 2.3.1.158
   diglyceride (1-18:1, 2-18:1) + phosphatidylethanolamine (1-18:0, 2-18:1) <-> triglyceride (1-18:1, 2-18:1, 3-18:1) + 1-acylglycerophosphoethanolamine (18:0)  (endoplasmic reticulum membrane)
   Genes: RHTO_01945
   Note: Included by getModelFromHomology

143. PE (1-18:1, 2-18:1) diacylglycerol (1-18:1, 2-18:1) acyltransferase, ER membrane, EC 2.3.1.158
   diglyceride (1-18:1, 2-18:1) + phosphatidylethanolamine (1-18:1, 2-18:1) <-> triglyceride (1-18:1, 2-18:1, 3-18:1) + 1-acylglycerophosphoethanolamine (18:1)  (endoplasmic reticulum membrane)
   Genes: RHTO_01945
   Note: Included by getModelFromHomology

144. PC (1-16:0, 2-18:1) diacylglycerol (1-18:1, 2-18:1) acyltransferase, ER membrane, EC 2.3.1.158
   diglyceride (1-18:1, 2-18:1) + phosphatidylcholine (1-16:0, 2-18:1) <-> triglyceride (1-18:1, 2-18:1, 3-18:1) + 1-acylglycerophosphocholine (16:0)  (endoplasmic reticulum membrane)
   Genes: RHTO_01945
   Note: Included by getModelFromHomology

145. PC (1-16:1, 2-18:1) diacylglycerol (1-18:1, 2-18:1) acyltransferase, ER membrane, EC 2.3.1.158
   diglyceride (1-18:1, 2-18:1) + phosphatidylcholine (1-16:1, 2-18:1) <-> triglyceride (1-18:1, 2-18:1, 3-18:1) + 1-acylglycerophosphocholine (16:1)  (endoplasmic reticulum membrane)
   Genes: RHTO_01945
   Note: Included by getModelFromHomology

146. PC (1-18:0, 2-18:1) diacylglycerol (1-18:1, 2-18:1) acyltransferase, ER membrane, EC 2.3.1.158
   diglyceride (1-18:1, 2-18:1) + phosphatidylcholine (1-18:0, 2-18:1) <-> triglyceride (1-18:1, 2-18:1, 3-18:1) + 1-acylglycerophosphocholine (18:0)  (endoplasmic reticulum membrane)
   Genes: RHTO_01945
   Note: Included by getModelFromHomology

147. diacylglycerol acyltransferase (1-16:0, 2-16:1, 3-18:0), ER membrane, EC 2.3.1.20, 2.3.1.22, 2.3.1.26
   stearoyl-CoA + diglyceride (1-16:0, 2-16:1) -> CoA + triglyceride (1-16:0, 2-16:1, 3-18:0)  (endoplasmic reticulum membrane)
   Genes: RHTO0S_04e04720g or RHTO_00726 or RHTO_01962
   Note: Included by getModelFromHomology

148. diacylglycerol acyltransferase (1-16:0, 2-16:1, 3-18:1), ER membrane, EC 2.3.1.20, 2.3.1.22, 2.3.1.26
   oleoyl-CoA + diglyceride (1-16:0, 2-16:1) -> CoA + triglyceride (1-16:0, 2-16:1, 3-18:1)  (endoplasmic reticulum membrane)
   Genes: RHTO0S_04e04720g or RHTO_00726 or RHTO_01962
   Note: Included by getModelFromHomology

149. 1-acyl-sn-glycerol-3-phosphate acyltransferase (1-16:0, 2-18:1), ER membrane, EC 2.3.1.23, 2.3.1.51
   oleoyl-CoA + 1-acyl-sn-glycerol 3-phosphate (16:0) -> CoA + phosphatidate (1-16:0, 2-18:1)  (endoplasmic reticulum membrane)
   Genes: RHTO_05332 or RHTO_06718
   Note: Included by getModelFromHomology

150. PA phosphatase (1-16:0, 2-18:1), ER membrane, EC 3.1.3.4
   H2O + phosphatidate (1-16:0, 2-18:1) -> phosphate + diglyceride (1-16:0, 2-18:1)  (endoplasmic reticulum membrane)
   Genes: RHTO_04894
   Note: Included by getModelFromHomology

151. diacylglycerol acyltransferase (1-16:0, 2-18:1, 3-16:0), ER membrane, EC 2.3.1.20, 2.3.1.22, 2.3.1.26
   palmitoyl-CoA + diglyceride (1-16:0, 2-18:1) -> CoA + triglyceride (1-16:0, 2-18:1, 3-16:0)  (endoplasmic reticulum membrane)
   Genes: RHTO0S_04e04720g or RHTO_00726 or RHTO_01962
   Note: Included by getModelFromHomology

152. diacylglycerol acyltransferase (1-16:0, 2-18:1, 3-16:1), ER membrane, EC 2.3.1.20, 2.3.1.22, 2.3.1.26
   palmitoleoyl-CoA(4-) + diglyceride (1-16:0, 2-18:1) -> CoA + triglyceride (1-16:0, 2-18:1, 3-16:1)  (endoplasmic reticulum membrane)
   Genes: RHTO0S_04e04720g or RHTO_00726 or RHTO_01962
   Note: Included by getModelFromHomology

153. diacylglycerol acyltransferase (1-16:0, 2-18:1, 3-18:0), ER membrane, EC 2.3.1.20, 2.3.1.22, 2.3.1.26
   stearoyl-CoA + diglyceride (1-16:0, 2-18:1) -> CoA + triglyceride (1-16:0, 2-18:1, 3-18:0)  (endoplasmic reticulum membrane)
   Genes: RHTO0S_04e04720g or RHTO_00726 or RHTO_01962
   Note: Included by getModelFromHomology

154. diacylglycerol acyltransferase (1-16:0, 2-18:1, 3-18:1), ER membrane, EC 2.3.1.20, 2.3.1.22, 2.3.1.26
   oleoyl-CoA + diglyceride (1-16:0, 2-18:1) -> CoA + triglyceride (1-16:0, 2-18:1, 3-18:1)  (endoplasmic reticulum membrane)
   Genes: RHTO0S_04e04720g or RHTO_00726 or RHTO_01962
   Note: Included by getModelFromHomology

155. glycerol-3-phosphate acyltransferase (16:1), ER membrane, EC 2.3.1.15, 2.3.1.42
   palmitoleoyl-CoA(4-) + glycerol 3-phosphate -> CoA + 1-acyl-sn-glycerol 3-phosphate (16:1)  (endoplasmic reticulum membrane)
   Genes: RHTO_03058
   Note: Included by getModelFromHomology

156. 1-acyl-sn-glycerol-3-phosphate acyltransferase (1-16:1, 2-16:1), ER membrane, EC 2.3.1.23, 2.3.1.51
   palmitoleoyl-CoA(4-) + 1-acyl-sn-glycerol 3-phosphate (16:1) -> CoA + phosphatidate (1-16:1, 2-16:1)  (endoplasmic reticulum membrane)
   Genes: RHTO_05332
   Note: Included by getModelFromHomology

157. PA phosphatase (1-16:1, 2-16:1), ER membrane, EC 3.1.3.4
   H2O + phosphatidate (1-16:1, 2-16:1) -> phosphate + diglyceride (1-16:1, 2-16:1)  (endoplasmic reticulum membrane)
   Genes: RHTO_04894
   Note: Included by getModelFromHomology

158. diacylglycerol acyltransferase (1-16:1, 2-16:1, 3-16:0), ER membrane, EC 2.3.1.20, 2.3.1.22, 2.3.1.26
   palmitoyl-CoA + diglyceride (1-16:1, 2-16:1) -> CoA + triglyceride (1-16:1, 2-16:1, 3-16:0)  (endoplasmic reticulum membrane)
   Genes: RHTO0S_04e04720g or RHTO_00726 or RHTO_01962
   Note: Included by getModelFromHomology

159. diacylglycerol acyltransferase (1-16:1, 2-16:1, 3-16:1), ER membrane, EC 2.3.1.20, 2.3.1.22, 2.3.1.26
   palmitoleoyl-CoA(4-) + diglyceride (1-16:1, 2-16:1) -> CoA + triglyceride (1-16:1, 2-16:1, 3-16:1)  (endoplasmic reticulum membrane)
   Genes: RHTO0S_04e04720g or RHTO_00726 or RHTO_01962
   Note: Included by getModelFromHomology

160. diacylglycerol acyltransferase (1-16:1, 2-16:1, 3-18:0), ER membrane, EC 2.3.1.20, 2.3.1.22, 2.3.1.26
   stearoyl-CoA + diglyceride (1-16:1, 2-16:1) -> CoA + triglyceride (1-16:1, 2-16:1, 3-18:0)  (endoplasmic reticulum membrane)
   Genes: RHTO0S_04e04720g or RHTO_00726 or RHTO_01962
   Note: Included by getModelFromHomology

161. diacylglycerol acyltransferase (1-16:1, 2-16:1, 3-18:1), ER membrane, EC 2.3.1.20, 2.3.1.22, 2.3.1.26
   oleoyl-CoA + diglyceride (1-16:1, 2-16:1) -> CoA + triglyceride (1-16:1, 2-16:1, 3-18:1)  (endoplasmic reticulum membrane)
   Genes: RHTO0S_04e04720g or RHTO_00726 or RHTO_01962
   Note: Included by getModelFromHomology

162. 1-acyl-sn-glycerol-3-phosphate acyltransferase (1-16:1, 2-18:1), ER membrane, EC 2.3.1.23, 2.3.1.51
   oleoyl-CoA + 1-acyl-sn-glycerol 3-phosphate (16:1) -> CoA + phosphatidate (1-16:1, 2-18:1)  (endoplasmic reticulum membrane)
   Genes: RHTO_05332 or RHTO_06718
   Note: Included by getModelFromHomology

163. PA phosphatase (1-16:1, 2-18:1), ER membrane, EC 3.1.3.4
   H2O + phosphatidate (1-16:1, 2-18:1) -> phosphate + diglyceride (1-16:1, 2-18:1)  (endoplasmic reticulum membrane)
   Genes: RHTO_04894
   Note: Included by getModelFromHomology

164. diacylglycerol acyltransferase (1-16:1, 2-18:1, 3-16:0), ER membrane, EC 2.3.1.20, 2.3.1.22, 2.3.1.26
   palmitoyl-CoA + diglyceride (1-16:1, 2-18:1) -> CoA + triglyceride (1-16:1, 2-18:1, 3-16:0)  (endoplasmic reticulum membrane)
   Genes: RHTO0S_04e04720g or RHTO_00726 or RHTO_01962
   Note: Included by getModelFromHomology

165. diacylglycerol acyltransferase (1-16:1, 2-18:1, 3-16:1), ER membrane, EC 2.3.1.20, 2.3.1.22, 2.3.1.26
   palmitoleoyl-CoA(4-) + diglyceride (1-16:1, 2-18:1) -> CoA + triglyceride (1-16:1, 2-18:1, 3-16:1)  (endoplasmic reticulum membrane)
   Genes: RHTO0S_04e04720g or RHTO_00726 or RHTO_01962
   Note: Included by getModelFromHomology

166. diacylglycerol acyltransferase (1-16:1, 2-18:1, 3-18:0), ER membrane, EC 2.3.1.20, 2.3.1.22, 2.3.1.26
   stearoyl-CoA + diglyceride (1-16:1, 2-18:1) -> CoA + triglyceride (1-16:1, 2-18:1, 3-18:0)  (endoplasmic reticulum membrane)
   Genes: RHTO0S_04e04720g or RHTO_00726 or RHTO_01962
   Note: Included by getModelFromHomology

167. diacylglycerol acyltransferase (1-16:1, 2-18:1, 3-18:1), ER membrane, EC 2.3.1.20, 2.3.1.22, 2.3.1.26
   oleoyl-CoA + diglyceride (1-16:1, 2-18:1) -> CoA + triglyceride (1-16:1, 2-18:1, 3-18:1)  (endoplasmic reticulum membrane)
   Genes: RHTO0S_04e04720g or RHTO_00726 or RHTO_01962
   Note: Included by getModelFromHomology

168. glycerol-3-phosphate acyltransferase (18:0), ER membrane, EC 2.3.1.15, 2.3.1.42
   stearoyl-CoA + glycerol 3-phosphate -> CoA + 1-acyl-sn-glycerol 3-phosphate (18:0)  (endoplasmic reticulum membrane)
   Genes: RHTO_03058
   Note: Included by getModelFromHomology

169. 1-acyl-sn-glycerol-3-phosphate acyltransferase (1-18:0, 2-16:1), ER membrane, EC 2.3.1.23, 2.3.1.51
   palmitoleoyl-CoA(4-) + 1-acyl-sn-glycerol 3-phosphate (18:0) -> CoA + phosphatidate (1-18:0, 2-16:1)  (endoplasmic reticulum membrane)
   Genes: RHTO_05332
   Note: Included by getModelFromHomology

170. PA phosphatase (1-18:0, 2-16:1), ER membrane, EC 3.1.3.4
   H2O + phosphatidate (1-18:0, 2-16:1) -> phosphate + diglyceride (1-18:0, 2-16:1)  (endoplasmic reticulum membrane)
   Genes: RHTO_04894
   Note: Included by getModelFromHomology

171. diacylglycerol acyltransferase (1-18:0, 2-16:1, 3-16:0), ER membrane, EC 2.3.1.20, 2.3.1.22, 2.3.1.26
   palmitoyl-CoA + diglyceride (1-18:0, 2-16:1) -> CoA + triglyceride (1-18:0, 2-16:1, 3-16:0)  (endoplasmic reticulum membrane)
   Genes: RHTO0S_04e04720g or RHTO_00726 or RHTO_01962
   Note: Included by getModelFromHomology

172. diacylglycerol acyltransferase (1-18:0, 2-16:1, 3-16:1), ER membrane, EC 2.3.1.20, 2.3.1.22, 2.3.1.26
   palmitoleoyl-CoA(4-) + diglyceride (1-18:0, 2-16:1) -> CoA + triglyceride (1-18:0, 2-16:1, 3-16:1)  (endoplasmic reticulum membrane)
   Genes: RHTO0S_04e04720g or RHTO_00726 or RHTO_01962
   Note: Included by getModelFromHomology

173. diacylglycerol acyltransferase (1-18:0, 2-16:1, 3-18:0), ER membrane, EC 2.3.1.20, 2.3.1.22, 2.3.1.26
   stearoyl-CoA + diglyceride (1-18:0, 2-16:1) -> CoA + triglyceride (1-18:0, 2-16:1, 3-18:0)  (endoplasmic reticulum membrane)
   Genes: RHTO0S_04e04720g or RHTO_00726 or RHTO_01962
   Note: Included by getModelFromHomology

174. diacylglycerol acyltransferase (1-18:0, 2-16:1, 3-18:1), ER membrane, EC 2.3.1.20, 2.3.1.22, 2.3.1.26
   oleoyl-CoA + diglyceride (1-18:0, 2-16:1) -> CoA + triglyceride (1-18:0, 2-16:1, 3-18:1)  (endoplasmic reticulum membrane)
   Genes: RHTO0S_04e04720g or RHTO_00726 or RHTO_01962
   Note: Included by getModelFromHomology

175. 1-acyl-sn-glycerol-3-phosphate acyltransferase (1-18:0, 2-18:1), ER membrane, EC 2.3.1.23, 2.3.1.51
   oleoyl-CoA + 1-acyl-sn-glycerol 3-phosphate (18:0) -> CoA + phosphatidate (1-18:0, 2-18:1)  (endoplasmic reticulum membrane)
   Genes: RHTO_05332 or RHTO_06718
   Note: Included by getModelFromHomology

Subsystem: Glycerolipid metabolism